Organism: Pelagibacter ubique (strain HTCC1062)

Sub-pathway: 7,8-dihydroneopterin triphosphate from GTP
Step 1 of 1: GTP cyclohydrolase 1, gene folE (SAR11_1245), UniProt Q4FL89, EC 3.5.4.16
  GTP + H2O = 7,8-dihydroneopterin 3'-triphosphate + formate + H(+) [RHEA:17473]
  Evidence for the pathway: by sequence model

Pathway: 7,8-dihydroneopterin triphosphate biosynthesis (cofactor biosynthesis) in Pelagibacter ubique (strain HTCC1062).
